microRNA: hsa-miR-4288
Species: Homo sapiens
Database: miRTarBase
Content: experimentally tested microRNA to target interactions; genes are those of the organism named

Weak evidence from HITS-CLIP, PMID 19536157 (5):
ENTHD1, IFNGR2, PET117, PLEKHG4, PTGS1

Weak evidence from HITS-CLIP, PMID 23313552 (2):
- SLC39A1 (solute carrier family 39 member 1)
- EMC8 (ER membrane protein complex subunit 8)

Weak evidence from HITS-CLIP, PMID 23824327 (10):
- ETS1 (ETS proto-oncogene 1, transcription factor)
- DERL2 (derlin 2)
- CXCL10 (C-X-C motif chemokine ligand 10)
- FOXF2 (forkhead box F2)
- FAIM2 (Fas apoptotic inhibitory molecule 2)
- MOB4 (MOB family member 4, phocein)
- MAPKAPK2 (MAPK activated protein kinase 2)
- HSPE1-MOB4 (HSPE1-MOB4 readthrough)
- ASGR2 (asialoglycoprotein receptor 2)
- KNTC1 (kinetochore associated 1)

Weak evidence from HITS-CLIP, PMID 24906430 (2):
HRK PPP2R1B

Weak evidence from HITS-CLIP, PMID 27418678 (1):
CACNA1A

Weak evidence from PAR-CLIP, PMID 20371350 (3):
GINM1 MSH6 PTP4A1

Weak evidence from PAR-CLIP, PMID 22012620 (2):
- POLD3 (DNA polymerase delta 3, accessory subunit)
- POU2F1 (POU class 2 homeobox 1)

Weak evidence from PAR-CLIP, PMID 22100165 (3):
ATP5F1C, SOX5, THYN1

Weak evidence from PAR-CLIP, PMID 22291592 (1):
- CYP1A1 (cytochrome P450 family 1 subfamily A member 1)

Weak evidence from PAR-CLIP, PMID 23446348 (5):
- CD164 (CD164 molecule)
- MAP7D1 (MAP7 domain containing 1)
- PDPK1 (3-phosphoinositide dependent protein kinase 1)
- TEP1 (telomerase associated protein 1)
- ZNF417 (zinc finger protein 417)

Weak evidence from PAR-CLIP, PMID 23592263 (2):
FEM1A NR6A1

Weak evidence from PAR-CLIP, PMID 26701625 (2):
MBD3, PEA15
